MNXR162846: Triacylglycerol acylhydrolase (16:1(9Z)/16:0/18:1(9Z))

Reaction: 1,2-Diacyl-sn-glycerol(16:1(9Z)/16:0) + (9Z)-octadecenoate = Triacylglycerol (16:1(9Z)/16:0/18:1(9Z)) + H2O
Not balanced or not checked.
Compounds:
- 1,2-Diacyl-sn-glycerol(16:1(9Z)/16:0) (MNXM1091520; biggM:12dgr1619Z160)
- (9Z)-octadecenoate (MNXM1364393; chebi:30823), C18H33O2, charge -1, SMILES CCCCCCCC/C=C\CCCCCCCC(=O)[O-]
- Triacylglycerol (16:1(9Z)/16:0/18:1(9Z)) (MNXM1094191; biggM:tag1619Z1601819Z)
- H2O (WATER; mnx:WATER), H2O, charge 0, SMILES [H]O[H]

The same reaction in each source database:
- BiGG TAGAH_HDE_PALM_OLE_c (Triacylglycerol acylhydrolase (16:1(9Z)/16:0/18:1(9Z))): H+ + Octadecenoate (n-C18:1) + 1,2-Diacyl-sn-glycerol(16:1(9Z)/16:0) = H2O H2O + Triacylglycerol (16:1(9Z)/16:0/18:1(9Z))
